A human disease entry

[Genes]
- CCR5 (susceptibility) (C-C motif chemokine receptor 5)

[Pathogens]
- West Nile virus

[Pathways]
- Cytokine-cytokine receptor interaction (hsa04060)
- Viral protein interaction with cytokine and cytokine receptor (hsa04061)
- Chemokine signaling pathway (hsa04062)

This disease is West Nile fever.
KEGG disease H01548
Also called: West Nile virus infection
Category: Viral infectious disease

West Nile fever is an infectious disease caused by West Nile virus (WNV), a flavivirus in the Flaviviridae family of +ssRNA viruses, and transmitted by Culex mosquitoes. WNV was first isolated in 1937 in Uganda.

[Parent group]
- Mosquito-borne viral fever
- Arthropod-borne viral fever

[Classification]
- Human diseases in ICD-11 classification > 01 Certain infectious or parasitic diseases > Certain arthropod-borne viral fevers > 1D46  West Nile virus infection
- Genome-based classification of infectious diseases > Viral infections > Infections caused by +ssRNA viruses
- Infectious diseases by law in Japan [br08406.html]
- Specified pathogens by law in Japan [br08416.html]

[Cross-references]
- ICD-11: 1D46
- MeSH: D014901
- MedlinePlus: 007186
- OMIM: 610379

[References]
- Lim SM et al. West Nile virus: immunity and pathogenesis. Viruses 3:811-28 (2011) doi:10.3390/v3060811
- Glass WG et al. CCR5 deficiency increases risk of symptomatic West Nile virus infection. J Exp Med 203:35-40 (2006) doi:10.1084/jem.20051970
